SWP82 (SGD:S000001845)
Organism: Saccharomyces cerevisiae S288C
Type: Gene Ontology causal activity model

Other statements:
- SWP82 (located in cytosol) [PMID 22932476]
- SWP82 (located in nucleus) [PMID 22932476]
- SWP82 (part of SWI/SNF complex) [PMID 8127913]